L-arabinose degradation via L-ribulose in Bifidobacterium longum (strain DJO10A)

Class: Carbohydrate degradation

Sub-pathway: D-xylulose 5-phosphate from L-arabinose (bacterial route)
Step 1 of 3: L-arabinose isomerase, gene araA (BLD_1018), UniProt B3DTJ5, EC 5.3.1.4
  beta-L-arabinopyranose = L-ribulose [RHEA:14821]
  Cofactors: Mn(2+)
  Evidence for the pathway: by sequence model
